Cholinergic Receptor Modulation as a Target for Preventing Dementia in Parkinson’s Disease
Cholinergic Receptor Modulation as a Target for Preventing Dementia in Parkinson’s Disease. Alexandre Iarkov, et al. Front Neurosci. 2021;15:665820. PMC8488354, F4

Simplified diagram of the AChRs signal transduction pathways in the pre-and post-synaptic sites. In brain cells, intracellular AChRs – both mAChRs and nAChRs are located on both the surface of the plasma membrane and intracellular membranes of various organelles, such as endosomes, Golgi apparatus, endoplasmic reticulum, mitochondria, and nuclear membranes. The choline transporter-like protein1 (CHT1) uptake choline at the presynaptic, and the acetylcholine (ACh) transporter (AChT) uptake ACh at the post-synaptic site. The entrance of calcium throughout the nAChRs stimulates signaling factors, such as the enzymes phosphatidylinositol 3-kinase (PI3K)/extracellular signal-regulated protein kinase (ERK)1/2/signal transducer and activator of transcription 3 (STAT3). These factors prevent apoptosis and stimulate the expression of prosurvival genes, The signaling cascades elicited by the mAChRs stimulate the release of calcium from intracellular stores via the activation of PLC that generates the Inositol trisphosphate (IP3) that activates the IP3 receptors (IP3Rs) and the second messenger diacylglycerol (DAG) that stimulates the protein kinase C (PKC)/Raf/ERK pathway.

Possible Homo sapiens genes, matched automatically to the figure's text: CHAT, STAT3, GAA
Possible Mus musculus genes, matched automatically to the figure's text: Chat, Stat3, Gaa
